Reaction: 3,5-Difluoro-L-phenylalanine (MNXM166099) = 3,5-Difluoro-trans-cinnamate (MNXM166100) + NH4(+) (MNXM729302)
Mass and charge balanced.

The same reaction in each source database:
- SABIO-RK: 3,5-Difluoro-L-phenylalanine = NH3 + 3,5-Difluoro-trans-cinnamate

Names: phenylalanine ammonia-lyase
EC numbers: 4.3.1.24 (phenylalanine ammonia-lyase)
Source identifiers: SABIO-RK 11590
MetaNetX MNXR130623
